Eukaryotic transcription initiation
Mus musculus pathway, WikiPathways WP567
Classified as: transcription pathway

In eukaryotes, RNA polymerase, and therefore the initiation of transcription, requires the presence of a core promoter sequence in the DNA. RNA polymerase is able to bind to core promoters in the presence of various specific transcription factors. The most common type of core promoter in eukaryotes is a short DNA sequence known as a TATA box. The TATA box, as a core promoter, is the binding site for a transcription factor known as TATA binding protein (TBP), which is itself a subunit of another transcription factor, called Transcription Factor II D (TFIID). After TFIID binds to the TATA box via the TBP, five more transcription factors and RNA polymerase combine around the TATA box in a series of stages to form a preinitiation complex. One transcription factor, DNA helicase, has helicase activity and so is involved in the separating of opposing strands of double-stranded DNA to provide access to a single-stranded DNA template. However, only a low, or basal, rate of transcription is driven by the preinitiation complex alone. Other proteins known as activators and repressors, along with any associated coactivators or corepressors, are responsible for modulating transcription rate.

Source: Wikipedia)

Interactions (the order is not curated; it follows the arrows of the diagram):
1. Group object -> TATA; 5'; 5'; 3'; 3'; TFIIF
2. TATA; 5'; 5'; 3'; 3'; TFIIF -> 5'; 3'; 5'; 3'; 5'
3. dsDNA; 3'; 5'; 3'; TATA; 5' -> 5'; TFIIB; TFIID; 3'; 5'; TATA; 3'
4. 5'; TFIIB; TFIID; 3'; 5'; TATA; 3' -> TATA; 5'; 5'; 3'; 3'; TFIIF

Also drawn, without a connecting line: Taf5; Gtf2b; Cdk7; Taf6; Gtf2h1; Taf7; Gtf2h2; Gtf2e1; Rpo1-4 (Polr1a); Polr2a; Polr2k; Polr3b; Taf9; Gtf2h3; Gtf2e2; Rpo1-2 (Polr1b); Polr2b; Polr2h; Polr3d; Ilk; Gtf2h4; Rpo1-3 (Polr1d); Polr2c; Polr2i; Polr3e; Taf12; Ercc3; Rpo1-1 (Polr1c); Polr2e; Polr2j; Polr3h; Gtf2a2; Taf13; Ercc2; Polr2f; Polr3k; Ccnh; Polr2g; Gtf2f2; Mnat1; Tbp

Genes and proteins (41): Gtf2a2, Taf7, Ercc3, Gtf2f2, Gtf2b, Polr2f, Gtf2h2, Polr2g, Taf9, Polr2j, Gtf2e2, Gtf2e1, Polr2h, Polr3d, Polr1a, Gtf2h3, Taf13, Polr3e, Polr1c, Taf6, Taf12, Ilk, Polr1d, Polr2k, Polr2a, Polr2i, Gtf2h1, Polr3h, Ccnh, Cdk7, Polr1b, Taf5, Polr3k, Polr2e, Tbp, Polr3b, Polr2b, Gtf2h4, Mnat1, Polr2c, Ercc2

Diagram labels: Transcription Initiation Factors (TIFs); TFIID; TFIIB; TFIIH; RNA polymerase I; RNA polymerase II; RNA polymerase III; (large ribosomal RNAs); (mRNA, snRNPs); (small stable RNAs); TFIIE; TFIIA; TFIIF; TATA Box binding; protein; Gene Regulatory Proteins; (recognize surface DNA geometry); Steps 1) TBP binds TATA box; Steps 2) Association of TIFs and RNA polymerase; Steps 3) DNA melting by association with TFIIH; Steps 4) Transcription elongation by NTPs; Steps 5) RNA elongation with CDT phosphorylation
References:
- Lemon B et al. (2000) Orchestrated response: a symphony of transcription factors for gene control. Genes Dev. PMID 11040209
- Lee TI et al. (1998) Regulation of gene expression by TBP-associated proteins. Genes Dev. PMID 9585500